RBBP5: innate immunity interactions
Curated in InnateDB. Organism: Homo sapiens.

Complex of 22 interactors (physical association). anti tag coimmunoprecipitation, epithelial cell, embryonic kidney cell line, PMID 21903422
RBBP5 interacts with ELAVL1 (physical association; RBBP5 rna). anti bait coimmunoprecipitation, epithelial cell, cervical cell line, PMID 19322201